12 reactions in ModelSEED biochemistry, ordered through shared intermediates.

1. sn-Glycerol-1-phosphate:NAD 2-oxidoreductase (rxn15545): NAD + DL-Glyceryl 1-phosphate <=> NADH + H+ + Glycerone-phosphate. EC 1.1.1.261; dG'0 5.6 +/- 1.0 kcal/mol (openTECR)
2. sn-Glycerol-1-phosphate:NADP 2-oxidoreductase (rxn15546): NADP + DL-Glyceryl 1-phosphate <=> NADPH + H+ + Glycerone-phosphate. EC 1.1.1.261; dG'0 5.9 +/- 0.4 kcal/mol (eQuilibrator)
3. sn-glycerol-1-phosphate:NAD+ oxidoreductase (rxn16873): DL-Glyceryl 1-phosphate + NAD-P-OR-NOP <=> H+ + Glycerone-phosphate + NADH-P-OR-NOP. EC 1.1.1.261
4. prenyltransferase (rxn17641): Geranylgeranyl diphosphate + DL-Glyceryl 1-phosphate <=> PPi + sn-3-O-(geranylgeranyl)glyceryl 1-phosphate. EC 2.5.1.41
5. geranylgeranyloxyglycerol phosphate geranylgeranyltransferase (rxn17642): Geranylgeranyl diphosphate + sn-3-O-(geranylgeranyl)glyceryl 1-phosphate <=> PPi + 2,3-Bis-O-(geranylgeranyl)glycerol 1-phosphate. EC 2.5.1.42
6. CTP:2,3-bis-O-(geranylgeranyl)-sn-glycerol-1-phosphate cytidylyltransferase (rxn14345): CTP + H+ + 2,3-Bis-O-(geranylgeranyl)glycerol 1-phosphate <=> PPi + CDP-2,3-bis-O-(geranylgeranyl)-sn-glycerol. EC 2.7.7.67; dG'0 -3.0 +/- 0.5 kcal/mol (eQuilibrator)
7. archaetidylinositol phosphate synthase (rxn21230): Inositol 3-phosphate + CDP-2,3-bis-O-(geranylgeranyl)-sn-glycerol <=> CMP + H+ + AIP
8. archaetidylinositol phosphate phosphatase (rxn21232): H2O + AIP => Phosphate + AI. dG'0 -4.4 +/- 0.4 kcal/mol (eQuilibrator)
9. unnamed reaction (rxn44084): CTP + H+ + 2,3-Bis-(O-phytanyl)-sn-glycerol 1-phosphate <=> PPi + CDP-2,3-bis-O-(phytanyl)-sn-glycerol. EC 2.7.7.67; dG'0 -3.0 +/- 0.5 kcal/mol (eQuilibrator)
10. unnamed reaction (rxn44994): Inositol 3-phosphate + CDP-2,3-bis-O-(phytanyl)-sn-glycerol <=> CMP + H+ + 1-saturated archaetidyl-1D-myo-inositol 3-phosphate. EC 2.7.8.39
11. unnamed reaction (rxn47256): H2O + 1-saturated archaetidyl-1D-myo-inositol 3-phosphate => Phosphate + 2,3-O-diphytanyl-sn-glycero-1-phospho-myo-inositol. dG'0 -4.4 +/- 0.4 kcal/mol (eQuilibrator)
12. unnamed reaction (rxn45744): 16 Oxidized-ferredoxins + 2,3-Bis-(O-phytanyl)-sn-glycerol 1-phosphate <=> 16 H+ + 2,3-Bis-O-(geranylgeranyl)glycerol 1-phosphate + 16 Reduced-ferredoxins

The MetaCyc pathway above is archaetidylinositol biosynthesis.
Classes: Phospholipid Biosynthesis; Fatty Acid and Lipid Biosynthesis
Contains: CDP-archaeol biosynthesis